Elk4: innate immunity interactions
Curated in InnateDB. Organism: Mus musculus.

Egr1 interacts with Elk4 (physical association; Egr1 dna). electrophoretic mobility supershift assay, T cell, hybridoma cell line, PMID 12496415